4-hydroxy-2-nonenal
Cricetulus griseus, Comparative Toxicogenomics Database, MeSH C027576

4-hydroxy-2-nonenal results in increased activity of protein:
- CASP3, CASP7 (PMID 24525193)

4-hydroxy-2-nonenal results in decreased expression of mRNA:
- LMNA, PGK1 (PMID 24525193)

4-hydroxy-2-nonenal results in decreased expression of protein:
- LMNA, PGK1 (PMID 24525193)

4-hydroxy-2-nonenal results in increased expression of mRNA:
- RACK1 (PMID 24525193)

4-hydroxy-2-nonenal results in increased expression of protein:
- RACK1 (PMID 24525193)

Interactions in context:
- RACK1 mutant form inhibits the reaction [4-hydroxy-2-nonenal results in increased activity of CASP3 protein] (PMID 24525193)
- RACK1 mutant form inhibits the reaction [4-hydroxy-2-nonenal results in increased activity of CASP7 protein] (PMID 24525193)

Effects on cell and tissue processes:
- 4-hydroxy-2-nonenal results in increased apoptotic process, in Lung, Cell Line (PMID 24525193)
- 4-hydroxy-2-nonenal results in decreased cell population proliferation, in Lung, Cell Line (PMID 24525193)
